Organism: Prochlorococcus marinus (strain NATL1A)

Sub-pathway: D-ribose 5-phosphate from D-ribulose 5-phosphate (non-oxidative stage)
Step 1 of 1: Ribose-5-phosphate isomerase A, gene rpiA (NATL1_18901), UniProt A2C4N6, EC 5.3.1.6
  aldehydo-D-ribose 5-phosphate = D-ribulose 5-phosphate [RHEA:14657]
  Evidence for the pathway: by sequence model

Sub-pathway: D-glyceraldehyde 3-phosphate and beta-D-fructose 6-phosphate from D-ribose 5-phosphate and D-xylulose 5-phosphate (non-oxidative stage)
Step 2 of 3: Transaldolase, gene tal (NATL1_05761), UniProt A2C0X8, EC 2.2.1.2
  D-sedoheptulose 7-phosphate + D-glyceraldehyde 3-phosphate = D-erythrose 4-phosphate + beta-D-fructose 6-phosphate [RHEA:17053]
  Location: Cytoplasm
  Evidence for the pathway: by sequence model

Pathway: pentose phosphate pathway (carbohydrate degradation) in Prochlorococcus marinus (strain NATL1A).
